Organism: Streptococcus thermophilus (strain CNRZ 1066)

Sub-pathway: L-ornithine and N-acetyl-L-glutamate from L-glutamate and N(2)-acetyl-L-ornithine (cyclic)
Step 1 of 1: Arginine biosynthesis bifunctional protein ArgJ, gene argJ (str0465), UniProt Q5M122, EC 2.3.1.35, 2.3.1.1
  N(2)-acetyl-L-ornithine + L-glutamate = N-acetyl-L-glutamate + L-ornithine [RHEA:15349]
  L-glutamate + acetyl-CoA = N-acetyl-L-glutamate + CoA + H(+) [RHEA:24292]
  Location: Cytoplasm
  Function: Catalyzes two activities which are involved in the cyclic version of arginine biosynthesis: the synthesis of N-acetylglutamate from glutamate and acetyl-CoA as the acetyl donor, and of ornithine by transacetylation between N(2)-acetylornithine and glutamate.
  Evidence for the pathway: by sequence model

Sub-pathway: N(2)-acetyl-L-ornithine from L-glutamate
Step 1 of 4: Arginine biosynthesis bifunctional protein ArgJ, gene argJ (str0465), UniProt Q5M122, EC 2.3.1.35, 2.3.1.1
  N(2)-acetyl-L-ornithine + L-glutamate = N-acetyl-L-glutamate + L-ornithine [RHEA:15349]
  L-glutamate + acetyl-CoA = N-acetyl-L-glutamate + CoA + H(+) [RHEA:24292]
  Location: Cytoplasm
  Function: Catalyzes two activities which are involved in the cyclic version of arginine biosynthesis: the synthesis of N-acetylglutamate from glutamate and acetyl-CoA as the acetyl donor, and of ornithine by transacetylation between N(2)-acetylornithine and glutamate.
  Evidence for the pathway: by sequence model
Step 3 of 4: N-acetyl-gamma-glutamyl-phosphate reductase, gene argC (str0464), UniProt Q5M123, EC 1.2.1.38
  N-acetyl-L-glutamate 5-semialdehyde + phosphate + NADP(+) = N-acetyl-L-glutamyl 5-phosphate + NADPH + H(+) [RHEA:21588]
  Location: Cytoplasm
  Function: Catalyzes the NADPH-dependent reduction of N-acetyl-5-glutamyl phosphate to yield N-acetyl-L-glutamate 5-semialdehyde.
  Evidence for the pathway: by sequence model

Sub-pathway: carbamoyl phosphate from bicarbonate
Step 1 of 1: Carbamoyl phosphate synthase large chain, gene carB (str0527), UniProt Q5M0W9, EC 6.3.4.16, 6.3.5.5
  hydrogencarbonate + L-glutamine + 2 ATP + H2O = carbamoyl phosphate + L-glutamate + 2 ADP + phosphate + 2 H(+) [RHEA:18633]
  hydrogencarbonate + NH4(+) + 2 ATP = carbamoyl phosphate + 2 ADP + phosphate + 2 H(+) [RHEA:18029]
  Cofactors: Mg(2+), Mn(2+)
  Evidence for the pathway: by sequence model

Sub-pathway: L-arginine from L-ornithine and carbamoyl phosphate
Step 2 of 3: Argininosuccinate synthase, gene argG (str1813), UniProt Q5LXZ8, EC 6.3.4.5
  L-citrulline + L-aspartate + ATP = 2-(N(omega)-L-arginino)succinate + AMP + diphosphate + H(+) [RHEA:10932]
  Location: Cytoplasm
  Evidence for the pathway: by sequence model
Step 3 of 3: Argininosuccinate lyase, gene argH (str1812), UniProt Q5LXZ9, EC 4.3.2.1
  2-(N(omega)-L-arginino)succinate = fumarate + L-arginine [RHEA:24020]
  Location: Cytoplasm
  Evidence for the pathway: by sequence model

Pathway: L-arginine biosynthesis (amino-acid biosynthesis) in Streptococcus thermophilus (strain CNRZ 1066).
